a neolactoside nLc4Cer(d18:1(4E)) (cpd39414) in ModelSEED biochemistry

formula C45H79N2O23R, charge 0; SMILES *C(=O)N[C@@H](CO[C@@H]1O[C@H](CO)[C@@H](O[C@@H]2O[C@H](CO)[C@H](O)[C@H](O[C@@H]3O[C@H](CO)[C@@H](O[C@@H]4O[C@H](CO)[C@H](O)[C@H](O)[C@H]4O)[C@H](O)[C@H]3NC(C)=O)[C@H]2O)[C@H](O)[C@H]1O)[C@H](O)/C=C/CCCCCCCCCCCCC

Synonyms: (Gal)2 (Glc)1 (GlcNAc)1 (Cer)1; Galbeta1-4GlcNAcbeta1-3Galbeta1-4Glcbeta1-1Cer; N-[(2S,3R,4E)-1-[beta-D-galactopyranosyl-(1->4)-2-acetamido-2-deoxy-beta-D-glucopyranosyl-(1->3)-beta-D-galactopyranosyl-(1->4)-beta-D-glucopyranosyloxy]-3-hydroxyoctadec-4-en-2-yl]alkanamide; beta-D-Gal-(1->4)-beta-D-GlcNAc-(1->3)-beta-D-Gal-(1->4)-beta-D-Glc-(1<->1')-Cer; beta-D-Galp-(1->4)-beta-D-GlcpNAc-(1->3)-beta-D-Galp-(1->4)-beta-D-Glcp-(1<->1')-Cer; lacto-N-neotetraosylceramide; lactoneotetraosylceramide; nLc4Cer

ChEBI 17006

Formed in:
- Ceramidetrihexoside + UDP-D-galactopyranose <=> UDP + H+ + a neolactoside nLc4Cer(d18:1(4E)) (rxn50009)
- H2O + Neu5Ac-alpha2->3Gal-beta1->4GlcNAc-beta1->3Gal-beta1->4Glc-beta1- >1'Cer <=> Neu5Ac + a neolactoside nLc4Cer(d18:1(4E)) (rxn52520)
- H2O + IV2Fuc-nLc4Cer <=> L-Fucose + a neolactoside nLc4Cer(d18:1(4E)) (rxn52579)
Consumed in:
- CMP-N-acetylneuraminate + a neolactoside nLc4Cer(d18:1(4E)) <=> CMP + H+ + Neu5Ac-alpha2->3Gal-beta1->4GlcNAc-beta1->3Gal-beta1->4Glc-beta1- >1'Cer (rxn49235)
- UDP-N-acetylglucosamine + a neolactoside nLc4Cer(d18:1(4E)) <=> UDP + H+ + N-ACETYL-D-GLUCOSAMINYL-13-BETA-D-GALAC (rxn49522)
- GDP-beta-L-fucose + a neolactoside nLc4Cer(d18:1(4E)) <=> GDP + H+ + IV2Fuc-nLc4Cer (rxn52595)
- GDP-beta-L-fucose + a neolactoside nLc4Cer(d18:1(4E)) <=> GDP + H+ + a neolactoside III(3)-alpha-Fuc-nLc4Cer(d18:1(4E)) (rxn52600)